Regulon: AduR regulon
Organism: Agrobacterium tumefaciens str. C58 (Cereon)
Source: RegPrecise 3
Regulator type: Transcription factor
Size: 7 genes in 1 operons
Method: comparative genomics reconstruction; positions are relative to the first gene's start codon
Biological process: Adenosine utilization
Effector: Adenosine
Regulator family: LacI
Regulator locus tag: Atu4420
Regulog: AduR - Rhizobiales

Regulated operons:
Operon aduR-aduA-aduB-aduC-aduD-aduH-ade
  Site: CTGATTAAACGTTTAATCAG at -36 (score 7.2)
  aduR (Atu4420): Predicted transcriptional regulator for adenosine utilization, LacI family
  aduA (Atu4421): Predicted adenosine ABC transporter, substrate-binding protein
  aduB (Atu4422): Predicted adenosine ABC transporter, permease component 1
  aduC (Atu4423): Predicted adenosine ABC transporter, permease component 2
  aduD (Atu4424): Predicted adenosine ABC transporter, ATP-binding protein
  aduH (Atu4425): putative Adenosine hydrolase (EC 3.2.2.1)
  ade (Atu4426): Adenine deaminase (EC 3.5.4.2)
